Organism: Mus musculus

Receptors in cell-cell communication lists:
- Ldlr (Low-density lipoprotein receptor): listed by Baccin 2020, Cain 2020, CellTalkDB, ConnectomeDB2025, LIANA mouse consensus, OmniPath ligrecextra, Skelly 2018; inferred from the human pair; secreted ligand; curators' verdict: irrelevant; PMID 15840700
- Lrp1 (Prolow-density lipoprotein receptor-related protein 1): listed by Baccin 2020, Cain 2020, CellTalkDB, ConnectomeDB2025, LIANA mouse consensus, NicheNet v1, Skelly 2018; inferred from the human pair; secreted ligand; curators' verdict: irrelevant; PMID 11560943, 27794518, 12522143
- Asgr2 (Asialoglycoprotein receptor 2): listed by Baccin 2020, Cain 2020, ConnectomeDB2025, LIANA mouse consensus, OmniPath ligrecextra, Skelly 2018; inferred from the human pair; secreted ligand; curators' verdict: not expressed; PMID 15946216, 34407556
- A0A0R4J0I9: listed by OmniPath ligrecextra; stimulation; PMID 11560943, 12522143
- Asgr1 (Asialoglycoprotein receptor 1): listed by ConnectomeDB2025; inferred from the human pair; PMID 15946216
- Lrp2 (Low-density lipoprotein receptor-related protein 2): listed by LIANA mouse consensus
- Lrp4 (Low-density lipoprotein receptor-related protein 4): listed by LIANA mouse consensus

Ligand: F8
Protein name: Coagulation factor VIII